Caption: A Regulatory Pathway of Rice Tiller Angle via LA1-Mediated Auxin Asymmetric Distribution.HSFA2D may regulate auxin asymmetric distribution by regulating expression level of LA1, which in turn modulates the asymmetric expression of auxin downstream regulators WOX6 and WOX11 and thus modulates rice shoot gravitropism and tiller angle. The arrow marked with g indicates the direction of gravity.
Paper: A Core Regulatory Pathway Controlling Rice Tiller Angle Mediated by the LAZY1-Dependent Asymmetric Distribution of Auxin. Ning Zhang, et al. Plant Cell. 2018 Jul;30(7):1461-1475. PMC6096585, F8
Pathway figure: A Core Regulatory Pathway Controlling Rice Tiller Angle Mediated by the LAZY1-Dependent Asymmetric Distribution of Auxin
